Complex: PAN2-PAN3 mRNA deadenylation complex
Organism: Saccharomyces cerevisiae S288C
Complex Portal accession: CPX-3294
Also called: poly(A)-specific nuclease complex; PAN deadenylation complex
Assembly: Homotrimer

A poly(A)-specific 3' exoribonuclease required to regulate Poly(A) tails added to mRNA co-transcriptionally and which are required for the export of mature mRNAs to the cytoplasm The complex is responsible for the poly(A) trimming of the tail length to a transcript specific size which regulates translation repression and mRNA decay.The complex is non-essential, but its deletion results in increased poly(A)-tail length.

Properties: An extended region of PAN2 wraps around PAN3 with a PAN2 module formed by the pseudoubiquitin-hydrolase and RNase domains latching onto the PAN3 pseudokinase with intertwined interactions that orient the deadenylase active site toward PAN3. The size of the complex is 155 kD by gel filtration.

Gene Ontology: PAN complex (GO:0031251); poly(A)-specific ribonuclease activity (GO:0004535); nuclear-transcribed mRNA poly(A) tail shortening (GO:0000289)

Components:
1. PAN3 (PAN2-PAN3 deadenylation complex subunit PAN3, UniProt P36102), 2 copies
2. PAN2 (PAN2-PAN3 deadenylation complex catalytic subunit PAN2, UniProt P53010), 1 copy

EC: 3.1.13.4
PDB structures: 4xr7
Evidence: physical interaction evidence used in manual assertion (ECO:0000353); intact:EBI-16108511
References: PMID 34594027, PMID 23337855, PMID 19596809, PMID 8816488, PMID 24880344